Comp (MGI:MGI:88469)
Organism: Mus musculus
Type: Gene Ontology causal activity model

Annotated activities:
- Comp has BMP binding; input Bmp2 [physical interaction: PMID 21350216]
- Comp has integrin binding; input Itgb3 [physical interaction: PMID 27151399]
- Comp acts causally upstream of or within bone morphogenesis [genetic interaction: PMID 18191556]
- Comp acts causally upstream of or within chondrocyte development [mutant phenotype: PMID 17588960]
- Comp acts causally upstream of or within platelet aggregation [mutant phenotype: PMID 26045608]
- Comp acts causally upstream of or within response to unfolded protein [mutant phenotype: PMID 17588960]
- Comp acts causally upstream of or within skeletal system development [genetic interaction: PMID 18191556]
- Comp acts causally upstream of or within ossification [mutant phenotype: PMID 21350216]
- Comp acts causally upstream of or within cartilage development [mutant phenotype: PMID 17588960]
- Comp acts causally upstream of or within positive regulation of chondrocyte proliferation [mutant phenotype: PMID 17307734]
- Comp acts causally upstream of or within muscle cell development [mutant phenotype: PMID 19808781]
- Comp acts causally upstream of or within bone mineralization [mutant phenotype: PMID 27151399]
- Comp acts causally upstream of or within protein processing [mutant phenotype: PMID 26045608]
- Comp acts causally upstream of or within vascular associated smooth muscle cell development [mutant phenotype: PMID 21350216]
- Comp acts causally upstream of or within blood coagulation [mutant phenotype: PMID 26045608]
- Comp acts causally upstream of or within skin development [mutant phenotype: PMID 26746240]
- Comp acts causally upstream of or within artery morphogenesis [mutant phenotype: PMID 27151399]
- Comp acts causally upstream of or within tendon development [mutant phenotype: PMID 24312420]
- Comp acts causally upstream of or within cellular senescence (occurs in vascular associated smooth muscle cell) [mutant phenotype: PMID 27498005]
- Comp acts causally upstream of or within vascular associated smooth muscle contraction [mutant phenotype: PMID 27498005]
- Comp acts causally upstream of or within multicellular organism growth [mutant phenotype: PMID 17588960]
- Comp acts causally upstream of or within limb development [mutant phenotype: PMID 17588960]
- Comp acts causally upstream of or within collagen fibril organization [mutant phenotype: PMID 24312420]
- Comp acts causally upstream of or within musculoskeletal movement [mutant phenotype: PMID 19808781]
- Comp acts causally upstream of or within protein secretion [mutant phenotype: PMID 26746240]
- Comp acts causally upstream of or within growth plate cartilage development [genetic interaction: PMID 18191556]
- Comp acts causally upstream of or within regulation of gene expression [mutant phenotype: PMID 22006726]
- Comp acts causally upstream of or within chondrocyte proliferation [mutant phenotype: PMID 17588960]
- Comp acts causally upstream of or within regulation of bone mineralization [mutant phenotype: PMID 21350216]
- Comp acts causally upstream of or within neuromuscular process [mutant phenotype: PMID 24312420]
- Comp acts causally upstream of or within endochondral bone growth [mutant phenotype: PMID 20138147]
- Comp acts causally upstream of or within BMP signaling pathway [mutant phenotype: PMID 21350216]
- Comp acts causally upstream of or within apoptotic process [mutant phenotype: PMID 17588960]
- Comp acts causally upstream of or within bone growth [mutant phenotype: PMID 17588960]
- Comp acts causally upstream of or within negative regulation of hemostasis [mutant phenotype: PMID 26045608]
- Comp has protein binding; input Grn [physical interaction: PMID 17307734]
- Comp has protein binding; input Ecm1 [physical interaction: PMID 20138147]
- Comp has proteoglycan binding [sequence orthology: PMID 29030641]
Other statements:
- Comp (located in extracellular region) [direct assay: PMID 17588960]
- Comp (part of protein-containing complex) [direct assay: PMID 26045608]